Characterised fungal biosynthetic genes: verlamelin A (FunBGCs)

Organism: Lecanicillium sp. HF627

Genes, in cluster order
- vlmB (BAO73254.1): thioesterase VlmB

References: PMID 24848421